Pathway figure: Bile acid modulation of death and survival transduction pathways
Paper: Bile acids: regulation of apoptosis by ursodeoxycholic acid. Joana D. Amaral, et al. J Lipid Res. 2009 Sep;50(9):1721-1734. PMC2724780, F1
Possible Homo sapiens genes, matched automatically to the figure's text: FADD, BID, BAD, CASP9, CASP3

Caption: Schematic representation of bile acid modulation of death and survival transduction pathways. Toxic bile acids induce apoptosis by activating both ligand-dependent and -independent death receptor oligomerization. The activation of death receptors by bile acids invariably signals the mitochondrial pathway of apoptosis in type II cells, such as hepatocytes. Moreover, toxic bile acids may directly target mitochondria, either through induction of the MPT and ROS production or activation of pro-apoptotic Bcl-2 family members. Finally, hydrophobic bile acids partially activate death-receptor-dependent survival pathways, such as the NF-κB. Hydrophilic bile acids do not induce apoptosis as they simultaneously activate survival signaling pathways, such as the MAPK and PI3K, antagonizing proapototic Bcl-2 family members and preventing mitochondrial dysfunction and apoptosis. See text for more complete description. Cyt c, cytochrome c; MAPKK, mitogen-activated protein kinase kinase; MAPKKK, mitogen-activated protein kinase kinase kinase; MPT, mitochondrial permeability transition.
